Gluconeogenesis in Nitrobacter vulgaris

Class: Carbohydrate biosynthesis

Member: Fructose-1,6-bisphosphatase class 1, gene fbp, UniProt P37099, EC 3.1.3.11
  beta-D-fructose 1,6-bisphosphate + H2O = beta-D-fructose 6-phosphate + phosphate [RHEA:11064]
  Cofactors: Mg(2+)
  Location: Cytoplasm
  Evidence for the pathway: by sequence model
